secretin receptor
KEGG ortholog K04588
Symbol: SCTR

Pathways:
* Neuroactive ligand-receptor interaction (map04080)
* Pancreatic secretion (map04972)
* Bile secretion (map04976)

Functional classification:
* KEGG Orthology (KO) > Brite Hierarchies > Protein families: signaling and cellular processes > G protein-coupled receptors
* G protein-coupled receptors > Secretin receptor family > Gut peptide > Secretin

Genes in model organisms:
* Homo sapiens (human): SCTR
* Mus musculus (house mouse): Sctr
* Rattus norvegicus (rat): Sctr
* Danio rerio (zebrafish): sctr

Cross-references:
* GO: 0015055
* TC: 9.A.14.4.10

References:
* Chow BK. Molecular cloning and functional characterization of a human secretin receptor. Biochem Biophys Res Commun 212:204-11 (1995) PMID:7612008
